Tumor resistance to EGFR-targeted therapies
Mechanisms of tumor resistance to EGFR-targeted therapies. Elizabeth A Hopper-Borge, et al. Expert Opin Ther Targets. ;13(3):339-362. PMC2670612, Figure 2

A. Transported substrates of P-glycoprotein (P-GP), also known as multidrug resistance gene 1 (MDR1), and as ATP binding casette B1 (ABCB1), multidrug resistance protein 1 (MRP1)/ABCC1, breast cancer resistance protein (BCRP)/ABCG2 and Ral binding protein 1 (RalBP1)/Ral interacting protein, 76 kDa (RLIP76). ABC transporters efflux a wide range of xenobiotics from the cell. Among these, erlotinib (erl), gefitinib (gef), and imatinib (imb) target EGFR; colchicine (col), doxorubicin (dox), flavopyridol (flav), methotrexate (met), paclitaxel (pac) and vinorelbine (vrl) are cytotoxic agents commonly used in conjunction with EGFR-targeted therapies. B. EGFR signaling mechanisms that regulate efflux pumps. EGFR signaling pathways regulate the expression of the P-GP/MDR1, MRP1, BCRP/ABCG2 and RalBP1/RLIP76 transporters. At least three ABC transporters are regulated by EGFR via the phosphinositol 3 kinase (PI3K)–v-akt murine thymoma viral oncogene homolog (AKT) arm of the EGFR signaling pathway; phosphatase and tensin homolog (PTEN) and NF-κB contribute to this regulation. GRB2: growth factor receptor-bound protein 2; RALGDS: v-ral simian leukemia viral oncogene homolog guanine nucleotide dissociation stimulator; Ras: RAS viral oncogene homolog; SHC: v-src sarcoma viral oncogene homology 2 domain-containing protein; SOS-1: son of sevenless homolog 1.

Automatic matches of the figure's words to Homo sapiens gene names (unchecked): RALBP1, EGFR, GRB2, RALGDS, PTEN, GPI
